# Tigecycline
KEGG compound C12012
Also called: GAR 936; WAY-GAR-936

[Properties]
  Formula: C29H39N5O8
  Exact mass: 585.2799
  Mol weight: 585.6487

[Comment]
  Same as: D01079

[Cross-references]
  CAS: 220620-09-7
  PubChem: 14170
  ChEBI: 149836
  PDB-CCD: T1C[PDBj]
